MNXR119533: reaction in the MetaNetX namespace

Reaction: (2R,3R,4S,5S)1,3,4,5-tetrahydroxy-6-oxohexan-2-aminium (MNXM147631) = H(+) (MNXM1) + Nojirimycin B (MNXM64839)
Mass and charge balanced.
Compounds:
- (2R,3R,4S,5S)1,3,4,5-tetrahydroxy-6-oxohexan-2-aminium (MNXM147631; metacycM:CPD-16887), C6H14NO5, charge 1, SMILES [NH3+][C@H](CO)[C@@H](O)[C@H](O)[C@H](O)C=O
- H(+) (MNXM1; mnx:PROTON), H, charge 1, SMILES [H+]
- Nojirimycin B (MNXM64839; chebi:222727), C6H13NO5, charge 0, SMILES OC[C@H]1NC(O)[C@@H](O)[C@@H](O)[C@@H]1O

The same reaction in each source database:
- MetaCyc RXN-15665: (2R,3R,4S,5S)1,3,4,5-tetrahydroxy-6-oxohexan-2-aminium => mannojirimycin
- ModelSEED rxn46116: (2R,3R,4S,5S)1,3,4,5-tetrahydroxy-6-oxohexan-2-aminium = mannojirimycin
